Reaction: O2 + Melibiose <-> H2O2 + 2-Dehydromelibiose (SABIO-RK)

Gibberella zeae: galactose oxidase (EC 1.1.3.9).
  O2 + Melibiose => 2-Dehydromelibiose + H2O2; rate law Michaelis-Menten; pH 7, 22 °C; concentration(unknown compound) 0.015 mg/ml, Km(Melibiose) 0.045 M
Trametes ochracea: pyranose oxidase (EC 1.1.3.10), p2o (Q7ZA32). Source: Purification and characterization of pyranose oxidase from the white rot fungus Trametes multicolor (PMID 11472941).
  O2 + Melibiose => 2-Dehydromelibiose + H2O2; tissue mycelium; rate law Michaelis-Menten; recombinant; pH 6.5, 30 °C; Vmax 1.667e-05 mol s^-1 g^-1, kcat 4.6 s^-1, kcat/Km(Melibiose) 38 M^-1 s^-1, Km(Melibiose) 0.12 M